IGFL2
Organism: Homo sapiens
Protein name: Insulin growth factor-like family member 2

Receptors in cell-cell communication lists:
1. IGFLR1 (IGF-like family receptor 1): listed by CellPhoneDB (via LIANA), CellPhoneDB v5, CellTalkDB, LIANA consensus, LRdb, NicheNet v2, OmniPath ligrecextra, Ramilowski 2015, connectomeDB2020, iTALK; Signaling by Insulin-like growth factor; ligand-receptor; secreted ligand; literature supported; growth factor; PMID 21454693